Chorismate biosynthesis in Shewanella sediminis (strain HAW-EB3)

Class: Metabolic intermediate biosynthesis

Sub-pathway: chorismate from D-erythrose 4-phosphate and phosphoenolpyruvate
Step 2 of 7: 3-dehydroquinate synthase, gene aroB (Ssed_4264), UniProt A8G195, EC 4.2.3.4
  7-phospho-2-dehydro-3-deoxy-D-arabino-heptonate = 3-dehydroquinate + phosphate [RHEA:21968]
  Cofactors: Co(2+), Zn(2+), NAD(+)
  Location: Cytoplasm
  Evidence for the pathway: by sequence model
Step 3 of 7: 3-dehydroquinate dehydratase, gene aroQ (Ssed_4088), UniProt A8G0R9, EC 4.2.1.10
  3-dehydroquinate = 3-dehydroshikimate + H2O [RHEA:21096]
  Evidence for the pathway: by sequence model
Step 5 of 7: Shikimate kinase, gene aroK (Ssed_4265), UniProt A8G196, EC 2.7.1.71
  shikimate + ATP = 3-phosphoshikimate + ADP + H(+) [RHEA:13121]
  Cofactors: Mg(2+)
  Location: Cytoplasm
  Function: Catalyzes the specific phosphorylation of the 3-hydroxyl group of shikimic acid using ATP as a cosubstrate.
  Evidence for the pathway: by sequence model
Step 6 of 7: 3-phosphoshikimate 1-carboxyvinyltransferase, gene aroA (Ssed_2300), UniProt A8FVN6, EC 2.5.1.19
  3-phosphoshikimate + phosphoenolpyruvate => 5-O-(1-carboxyvinyl)-3-phosphoshikimate + phosphate [RHEA:21256]
  Location: Cytoplasm
  Function: Catalyzes the transfer of the enolpyruvyl moiety of phosphoenolpyruvate (PEP) to the 5-hydroxyl of shikimate-3-phosphate (S3P) to produce enolpyruvyl shikimate-3-phosphate and inorganic phosphate.
  Evidence for the pathway: by sequence model
Step 7 of 7: Chorismate synthase, gene aroC (Ssed_1638), UniProt A8FTS6, EC 4.2.3.5
  5-O-(1-carboxyvinyl)-3-phosphoshikimate = chorismate + phosphate [RHEA:21020]
  Cofactors: FMNH2
  Function: Catalyzes the anti-1,4-elimination of the C-3 phosphate and the C-6 proR hydrogen from 5-enolpyruvylshikimate-3-phosphate (EPSP) to yield chorismate, which is the branch point compound that serves as the starting substrate for the three terminal pathways of aromatic amino acid biosynthesis. This reaction introduces a second double bond into the aromatic ring system.
  Evidence for the pathway: by sequence model
